# treprostinil
Type: synthetic organic, approved drug

Targets:
1. DP1 receptor [PTGDR] (agonist, full agonist; pKi 8.4; human; PMID 22480736, 25542069, 31917615)
2. EP1 receptor [PTGER1] (agonist, full agonist; pKi 6.7; human; PMID 22480736)
3. EP2 receptor [PTGER2] (agonist, full agonist; pKi 8.4; human; PMID 22480736, 25542069)
4. EP3 receptor [PTGER3] (agonist, full agonist; pKi 5.6; human; EP3-I isoform; PMID 22480736)
5. EP4 receptor [PTGER4] (agonist; pEC50 6.7; human; PMID 22480736)
6. EP4 receptor [PTGER4] (agonist; pKi 6.1; human; PMID 22480736)
7. IP receptor [PTGIR] (agonist, full agonist; pKi 7.5; human; PMID 22480736)
8. IP receptor [PTGIR] (agonist, full agonist; pEC50 8.7; human; PMID 22480736, 33440084)